MNXR97951: Ergosta 5 6 22 24 28 tetraen 3beta ol endoplamic reticular transport

Reaction: ergosta-5,7,22,24(28)-tetraen-3beta-ol (MNXM1109) [side 1] = ergosta-5,7,22,24(28)-tetraen-3beta-ol (MNXM1109) [side 2]
Mass and charge balanced. Transport between compartments.

The same reaction in each source database:
- BiGG ERGTETROLter (Ergosta 5 6 22 24 28 tetraen 3beta ol endoplamic reticular transport): Ergosta 5 7 22 24  28  tetraen 3beta ol C28H42O [endoplasmic reticulum] = Ergosta 5 7 22 24  28  tetraen 3beta ol C28H42O [cytosol]
- ModelSEED rxn09645 (Ergosta-5,6,22,24,(28)-tetraen-3beta-ol endoplamic reticular transport; ATP-dependent permease AUS1; ERGTETROLter; Ergosta-5,6,22,24,(28)-tetraen-3beta-ol transport): 5,7,22,24(28)-Ergostatetraenol [inside] = 5,7,22,24(28)-Ergostatetraenol [outside]
- ModelSEED rxn12865 (ATP-dependent permease AUS1; AUS1_8; Ergosta-5,6,22,24,(28)-tetraen-3beta-ol transport): 5,7,22,24(28)-Ergostatetraenol [outside] = 5,7,22,24(28)-Ergostatetraenol [inside]
- ModelSEED rxn32579 (ATP-dependent permease AUS1; Ergosta-5,6,22,24,(28)-tetraen-3beta-ol transport; TR_met88_c_p): 5,7,22,24(28)-Ergostatetraenol [inside] = 5,7,22,24(28)-Ergostatetraenol [outside]
